MNXR166394: reaction in the MetaNetX namespace

Reaction: butanoyl-CoA + A = AH2 + (2E)-butenoyl-CoA
Not balanced or not checked.
Compounds:
- butanoyl-CoA (MNXM1104300; chebi:57371), C25H38N7O17P3S, charge -4, SMILES CCCC(=O)SCCNC(=O)CCNC(=O)[C@H](O)C(C)(C)COP(=O)([O-])OP(=O)([O-])OC[C@H]1O[C@@H](N2C=NC3=C2N=CN=C3N)[C@H](O)[C@@H]1OP(=O)([O-])[O-]
- A (MNXM35; chebi:13193), H4*, charge 0, SMILES [H][*]([H])([H])[H]
- AH2 (MNXM1105763; chebi:17499), H4*, charge 0, SMILES [H][*]([H])([H])[H]
- (2E)-butenoyl-CoA (MNXM1363936; chebi:57332), C25H36N7O17P3S, charge -4, SMILES C/C=C/C(=O)SCCNC(=O)CCNC(=O)[C@H](O)C(C)(C)COP(=O)([O-])OP(=O)([O-])OC[C@H]1O[C@@H](N2C=NC3=C2N=CN=C3N)[C@H](O)[C@@H]1OP(=O)([O-])[O-]

The same reaction in each source database:
- Rhea 25164: butanoyl-CoA + A = (2E)-butenoyl-CoA + AH2
